Pathway: glutathione biosynthesis
Organism: Serratia proteamaculans (strain 568)

Class: Sulfur metabolism

Sub-pathway: glutathione from L-cysteine and L-glutamate
Step 1 of 2: Glutamate--cysteine ligase, gene gshA (Spro_0847), UniProt A8GA13, EC 6.3.2.2
  L-cysteine + L-glutamate + ATP = gamma-L-glutamyl-L-cysteine + ADP + phosphate + H(+) [RHEA:13285]
  Evidence for the pathway: by sequence model
